MNXR201626: reaction in the MetaNetX namespace

Reaction: PMF (MNXM01) [side 1] + L-leucyl-L-leucine (MNXM1371209) [side 1] = PMF (MNXM01) [side 2] + L-leucyl-L-leucine (MNXM1371209) [side 2]
Mass and charge balanced. Transport between compartments.

The same reaction in each source database:
- Rhea 71715: L-leucyl-L-leucine(out) + H(+)(out) = L-leucyl-L-leucine(in) + H(+)(in)
